Protein Synthesis: Valine (SMP0119305, PW120528)

Organism: Homo sapiens
Category: Protein Pathway

Summary:
Protein synthesis is an essential life process that builds the important large amino acid macromolecules that function as enzymes, antibodies, and cellular structural components. Although synthesis begins with the transcription of DNA into RNA, this pathway depicts the reactions that occur during translation. Transcribed messenger RNA (mRNA), which contains the genetic code to direct protein synthesis, is transported out of the nucleus and becomes bound to ribosomes in the cytoplasm or endoplasmic reticulum. The amino acids required to assemble polypeptide chains are delivered to the ribosomes using transfer RNA (tRNA). Each tRNA molecule has both a binding site for a specific amino acid and a three-nucleotide sequence called the anticodon that forms three complementary base pairs with an mRNA codon. Charging or loading the appropriate amino acid onto its tRNA is carried out by an aminoacyl-tRNA synthetase (aaRS or ARS), also called tRNA-ligase. This enzyme catalyzes the esterification of an amino acid to one of all its compatible tRNAs to form an aminoacyl-tRNA. Each of the twenty amino acids has a corresponding aa-tRNA made by a specific aminoacyl-tRNA synthetase. Ribosomes match the anticodons of the charged tRNA molecules with successive codons of the mRNA. After a match is found, the ribosome transfers the amino acid from the matching tRNA onto the growing peptide chain via a reaction termed peptide condensation, and the tRNAs, no longer carrying amino acids, are released.

Steps:
1. tRNA(Val) + L-Valine + Adenosine triphosphate => Adenosine monophosphate + L-Valyl-tRNA(Val) + Pyrophosphate; catalysed by Valine--tRNA ligase (VARS1); EC 6.1.1.9; in Cytoplasm
2. L-Valyl-tRNA(Val) + Large 60S Ribosomal Subunit (Homo sapiens)_Small 40S Ribosomal Subunit (Homo sapiens)_mRNA (RPL28, RPL23, RPL37A, RPL10, RPLP2, RPL27, RPL30, RPL13, RPL36A, RPL17, RPLP0, RPL11, RPL29, RPL6, RPL23A, RPL12, RPL4, RPL41, RPL8, RPL19, RPL14, RPL35A, RPL10A, RPL13A, RPL38, RPL5, RPL7, RPL15, RPL3, RPLP1, RPL31, RPL34, RPL26, RPL18, RPL37, RPL9, RPL18A, RPL22, RPL36, RPL24, UBA52, RPL35, RPL32, RPL21, RPL7A, RPL27A, RPL39, RACK1, RPS6, RPS8, RPS20, RPS27, FAU, RPS11, RPS23, RPS29, RPS15A, RPS17, RPS26, RPS3, RPS14, RPS12, RPS19, RPSA, RPS24, RPS4X, RPS7, RPS16, RPS28, RPS15, RPS9, RPS10, RPS21, RPS13, RPS3A, RPS18, RPS5, RPS2, RPS25) => L-Valyl-tRNA(Val)_Large 60S Ribosomal Subunit (Homo sapiens)_Small 40S Ribosomal Subunit (Homo sapiens)_mRNA (RPL28, RPL23, RPL37A, RPL10, RPLP2, RPL27, RPL30, RPL13, RPL36A, RPL17, RPLP0, RPL11, RPL29, RPL6, RPL23A, RPL12, RPL4, RPL41, RPL8, RPL19, RPL14, RPL35A, RPL10A, RPL13A, RPL38, RPL5, RPL7, RPL15, RPL3, RPLP1, RPL31, RPL34, RPL26, RPL18, RPL37, RPL9, RPL18A, RPL22, RPL36, RPL24, UBA52, RPL35, RPL32, RPL21, RPL7A, RPL27A, RPL39, RACK1, RPS6, RPS8, RPS20, RPS27, FAU, RPS11, RPS23, RPS29, RPS15A, RPS17, RPS26, RPS3, RPS14, RPS12, RPS19, RPSA, RPS24, RPS4X, RPS7, RPS16, RPS28, RPS15, RPS9, RPS10, RPS21, RPS13, RPS3A, RPS18, RPS5, RPS2, RPS25); in Cytoplasm

Linked pathways:
Valine Biosynthesis via L-Valine

Proteins:
60S ribosomal protein L10 (RPL10, P27635); 60S ribosomal protein L10a (RPL10A, P62906); 60S ribosomal protein L11 (RPL11, P62913); 60S ribosomal protein L12 (RPL12, P30050); 60S ribosomal protein L13 (RPL13, P26373); 60S ribosomal protein L13a (RPL13A, P40429); 60S ribosomal protein L14 (RPL14, P50914); 60S ribosomal protein L15 (RPL15, P61313); 60S ribosomal protein L17 (RPL17, P18621); 60S ribosomal protein L18 (RPL18, Q07020); 60S ribosomal protein L18a (RPL18A, Q02543); 60S ribosomal protein L19 (RPL19, P84098); 60S ribosomal protein L21 (RPL21, P46778); 60S ribosomal protein L23 (RPL23, P62829); 60S ribosomal protein L23a (RPL23A, P62750); 60S ribosomal protein L24 (RPL24, P83731); 60S ribosomal protein L26 (RPL26, P61254); 60S ribosomal protein L27 (RPL27, P61353); 60S ribosomal protein L27a (RPL27A, P46776); 60S ribosomal protein L28 (RPL28, P46779); 60S ribosomal protein L3 (RPL3, P39023); 60S ribosomal protein L30 (RPL30, P62888); 60S ribosomal protein L31 (RPL31, P62899); 60S ribosomal protein L32 (RPL32, P62910); Valine--tRNA ligase (VARS1, P26640); 60S ribosomal protein L34 (RPL34, P49207); 60S ribosomal protein L35 (RPL35, P42766); 60S ribosomal protein L41 (RPL41, P62945); 60S ribosomal protein L5 (RPL5, P46777); 60S ribosomal protein L6 (RPL6, Q02878); 60S ribosomal protein L35a (RPL35A, P18077); 60S ribosomal protein L36 (RPL36, Q9Y3U8); 60S ribosomal protein L36a (RPL36A, P83881); 60S ribosomal protein L37 (RPL37, P61927); 60S ribosomal protein L37a (RPL37A, P61513); 60S ribosomal protein L38 (RPL38, P63173); 60S ribosomal protein L39 (RPL39, P62891); 60S ribosomal protein L4 (RPL4, P36578); Ubiquitin-60S ribosomal protein L40 (UBA52, P62987); 60S ribosomal protein L7 (RPL7, P18124); 60S ribosomal protein L7a (RPL7A, P62424); 60S ribosomal protein L8 (RPL8, P62917); 60S ribosomal protein L9 (RPL9, P32969); 60S acidic ribosomal protein P0 (RPLP0, P05388); 60S acidic ribosomal protein P1 (RPLP1, P05386); 60S acidic ribosomal protein P2 (RPLP2, P05387); 40S ribosomal protein S13 (RPS13, P62277); 40S ribosomal protein S12 (RPS12, P25398); 40S ribosomal protein S11 (RPS11, P62280); 40S ribosomal protein S10 (RPS10, P46783); 40S ribosomal protein S30 (FAU, P62861); 40S ribosomal protein S16 (RPS16, P62249); 40S ribosomal protein S15a (RPS15A, P62244); 40S ribosomal protein S15 (RPS15, P62841); 40S ribosomal protein S14 (RPS14, P62263); 40S ribosomal protein S23 (RPS23, P62266); 40S ribosomal protein S27 (RPS27, P42677); 40S ribosomal protein S21 (RPS21, P63220); 40S ribosomal protein S20 (RPS20, P60866); 40S ribosomal protein S2 (RPS2, P15880); 40S ribosomal protein S19 (RPS19, P39019); 40S ribosomal protein S18 (RPS18, P62269); 40S ribosomal protein S17 (RPS17, P08708); 40S ribosomal protein S26 (RPS26, P62854); 40S ribosomal protein S25 (RPS25, P62851); 40S ribosomal protein S24 (RPS24, P62847); 40S ribosomal protein S6 (RPS6, P62753); 40S ribosomal protein S5 (RPS5, P46782); Receptor of activated protein C kinase 1 (RACK1, P63244); 40S ribosomal protein S4, X isoform (RPS4X, P62701); 40S ribosomal protein S3a (RPS3A, P61247); 40S ribosomal protein S3 (RPS3, P23396); 40S ribosomal protein S29 (RPS29, P62273); 40S ribosomal protein S28 (RPS28, P62857); 60S ribosomal protein L29 (RPL29, P47914); 60S ribosomal protein L22 (RPL22, P35268); 40S ribosomal protein S8 (RPS8, P62241); 40S ribosomal protein S7 (RPS7, P62081); 40S ribosomal protein SA (RPSA, P08865); 40S ribosomal protein S9 (RPS9, P46781)

Metabolites:
Adenosine monophosphate; Adenosine triphosphate; L-Valine; Pyrophosphate

References:
PMID 12962325, PMID 8706699, PMID 1898367, PMID 14656967, PMID 14702039, PMID 15461802, PMID 10591208, PMID 8268230, PMID 11875025, PMID 7772601